Leishmania parasite growth and survival

Organism: Homo sapiens
Source: Reactome R-HSA-9664433; GO: negative regulation of cell killing (GO:0031342)

Leishmania parasites infecting macrophages are considered a good model to study successful evolutionary mechanisms of evasion of the macrophage mediated immune response (Olivier et al. 2005). To evade killing by the host, Leishmania parasites manipulate the host's cellular signaling mechanisms, to prevent the production of microbicidal molecules and stimulating the activation of protective signaling pathways or to interfere with effective antigen presentation (Liu et al. 2012a). In most natural infections or after the resolution of the disease, a few Leishmania parasites remain in the host, perhaps as a product of a balance between forces favouring parasite persistence and those favouring destruction (Mandell et al. 2017).
References, PMID: 22919674, 28096392

Part of: Leishmania infection
Child pathways:
- Anti-inflammatory response favouring Leishmania parasite infection

Genes (sub-pathways included) (155): ADAM17, ADCY1, ADCY2, ADCY3, ADCY4, ADCY5, ADCY6, ADCY7, ADCY8, ADCY9, ADORA2B, AHCYL1, CALM1, CD163, CD247, CD3G, CREB1, CYSLTR1, CYSLTR2, DPEP1, DPEP2, FCGR1A, FCGR2A, FCGR3A, FGR, FURIN, FYN, GGT1, GGT5, GNAI1, GNAI2, GNAI3, GNAS, GNAT3, GNAZ, GNB1, GNB2, GNB3, GNB4, GNB5, GNG10, GNG11, GNG12, GNG13, GNG2, GNG3, GNG4, GNG5, GNG7, GNG8, GNGT1, GNGT2, HCK, IGHG1, IGHG2, IGHG3, IGHG4, IGHV, IGHV1-2, IGHV1-46, IGHV1-69, IGHV2-5, IGHV2-70, IGHV3-11, IGHV3-13, IGHV3-23, IGHV3-30, IGHV3-33, IGHV3-48, IGHV3-53, IGHV3-7, IGHV3-9, IGHV4-34, IGHV4-39, IGHV4-59, IGHV7-81, IGKC, IGKV1-12, IGKV1-16, IGKV1-17, IGKV1-5, IGKV1D-12, IGKV1D-16, IGKV1D-33, IGKV1D-39, IGKV2-29, IGKV2-30, IGKV2D-28, IGKV2D-30, IGKV2D-40, IGKV3-11, IGKV3-15, IGKV3-20, IGKV3D-20, IGKV4-1, IGKV5-2, IGLC1, IGLC2, IGLC3, IGLC6, IGLC7, IGLV, IGLV1-36, IGLV1-40, IGLV1-44, IGLV1-47, IGLV1-51, IGLV10-54, IGLV11-55, IGLV2-11, IGLV2-14, IGLV2-18, IGLV2-23, IGLV2-33, IGLV2-8, IGLV3-1, IGLV3-12, IGLV3-16, IGLV3-19, IGLV3-21, IGLV3-22, IGLV3-25, IGLV3-27, IGLV4-3, IGLV4-60, IGLV4-69, IGLV5-37, IGLV5-45, IGLV6-57, IGLV7-43, IGLV7-46, IGLV8-61, IL10, IL6, ITPR1, ITPR2, ITPR3, LYN, MAPK14, MYH9, PLCG1, PLCG2, PLK2, PRKACA, PRKACB, PRKACG, PRKAR1A, PRKAR1B, PRKAR2A, PRKAR2B, PRKX, RHBDF2, SRC, SYK, YES1
Leishmania major genes: LPG1G2